Lesiczka2024 - Genome-scale metabolic model of Rickettsia helvetica (BioModels MODEL2404170002): Arginine and proline metabolism
Organism: Rickettsia helvetica
5 reactions and 3 genes.
The model assigns no subsystems; reactions are grouped by the KEGG pathway of their KEGG reaction, so a group may be only a fragment of its pathway.

- Gamma-glutamyl-gamma aminobutyric acid + H2O → 4-Aminobutanoate + L-Glutamate in the cytosol. Gamma-glutamyl-gamma-aminobutyric acid hydrolase (EC 3.5.1.94), encoded by Ir9_Rh_01175.
- L-Glutamate + H2O + NAD+ ⇌ 2-Oxoglutarate + H+ + NADH + Ammonium in the cytosol. Glutamate dehydrogenase  NAD (EC 1.4.1.2, 1.4.1.3, 1.4.1.4), encoded by Ir9_Rh_00288.
- L-Glutamine + H2O → L-Glutamate + Ammonium in the cytosol. Glutaminase (EC 1.4.1.13, 1.4.7.1, 3.5.1.2, 3.5.1.38, 4.3.3.6, 6.3.4.2, 6.3.5.2, 6.3.5.4, 6.3.5.5), encoded by Ir9_Rh_00521.
- Trans 4 Hydroxy L proline + NAD+ ⇌ L 1 Pyrroline 3 hydroxy 5 carboxylate + 2 H+ + NADH in the cytosol. Trans-4-Hydroxy-L-proline:NAD+ 5-oxidoreductase Arginine and proline metabolism EC:1.5.1.2 (EC 1.5.1.12), no gene assigned.
- L 1 Pyrroline 3 hydroxy 5 carboxylate + 2 H2O + NAD+ → L erythro 4 Hydroxyglutamate + H+ + NADH in the cytosol. L-1-pyrroline-3-hydroxy-5-carboxylate dehydrogenase (EC 1.2.1.88, 1.5.1.12), no gene assigned.